One subsystem of Published model iRS605_fixed, a genome-scale metabolic model of an organism that the file does not name: 20 reactions.
The model file names no subsystems; reactions are grouped by the subsystem or pathway that their identifiers have in BiGG, VMH, KEGG or MetaCyc, so a group may be only a fragment of its pathway.

1. acetylornithine deacetylase, EC 3.5.1.14, 3.5.1.16
   N2-Acetyl-L-ornithine + H2O => Acetate + L-Ornithine  (cytosol)

2. Adenosylmethionine decarboxylase, EC 4.1.1.50
   S-Adenosyl-L-methionine + H+ <=> S-Adenosylmethioninamine + CO2  (cytosol)

3. spermidine synthase, EC 2.5.1.16
   S-Adenosylmethioninamine + Putrescine => 5-Methylthioadenosine + H+ + Spermidine  (cytosol)

4. methylthioadenosine nucleosidase, EC 3.2.2.16, 3.2.2.9
   5-Methylthioadenosine + H2O => 5-Methylthio-D-ribose + Adenine  (cytosol)

5. 5-methylthioribose kinase, EC 2.7.1.100
   5-Methylthio-D-ribose + ATP => 5-Methylthio-5-deoxy-D-ribose 1-phosphate + ADP + H+  (cytosol)

6. 5-methylthioribose-1-phosphate isomerase, EC 5.3.1.23
   5-Methylthio-5-deoxy-D-ribose 1-phosphate <=> 5-Methylthio-5-deoxy-D-ribulose 1-phosphate  (cytosol)

7. 5-Methylthio-5-deoxy-D-ribulose 1-phosphate dehydratase, EC 4.2.1.109
   5-Methylthio-5-deoxy-D-ribulose 1-phosphate => 2,3-diketo5-methylthio-1-phosphopentane + H2O  (cytosol)

8. 2,3-diketo-5-methylthio-1-phosphopentane degradation reaction
   2,3-diketo5-methylthio-1-phosphopentane + H2O + O2 => 2-keto-4-methylthiobutyrate + Formate + 2 H+ + Phosphate  (cytosol)

9. 2-keto-4-methylthiobutyrate transamination, EC 2.6.1.5, 2.6.1.57
   2-keto-4-methylthiobutyrate + L-Glutamate => 2-Oxoglutarate + L-Methionine  (cytosol)

10. Succinylornithine transaminase, EC 2.6.1.81
   2-Oxoglutarate + N2-Succinyl-L-ornithine => L-Glutamate + N2-Succinyl-L-glutamate 5-semialdehyde  (cytosol)

11. Succinylglutamic semialdehyde dehydrogenase, EC 1.2.1.71
   H2O + NAD+ + N2-Succinyl-L-glutamate 5-semialdehyde => 2 H+ + NADH + N2-Succinyl-L-glutamate  (cytosol)

12. Succinylglutamate desuccinylase, EC 3.5.1.96
   H2O + N2-Succinyl-L-glutamate => L-Glutamate + Succinate  (cytosol)

13. arginine decarboxylase, EC 4.1.1.19
   L-Arginine + H+ => Agmatine + CO2  (cytosol)

14. agmatinase, EC 3.5.3.11
   Agmatine + H2O => Putrescine + Urea  (cytosol)

15. Arginine succinyltransferase, EC 2.3.1.109
   L-Arginine + Succinyl-CoA => CoA + H+ + N2-Succinyl-L-arginine  (cytosol)

16. Succinylarginine dihydrolase, EC 3.5.3.23
   2 H2O + 2 H+ + N2-Succinyl-L-arginine => CO2 + 2 Ammonium + N2-Succinyl-L-ornithine  (cytosol)

17. carbamoyl-phosphate synthase (glutamine-hydrolysing), EC 6.3.5.5
   2 ATP + L-Glutamine + H2O + Bicarbonate => 2 ADP + Carbamoyl phosphate + L-Glutamate + 2 H+ + Phosphate  (cytosol)

18. 1-pyrroline-5-carboxylate dehydrogenase, EC 1.2.1.88, 1.5.1.12
   1-Pyrroline-5-carboxylate + 2 H2O + NAD+ => L-Glutamate + H+ + NADH  (cytosol)

19. pyrroline-5-carboxylate reductase, EC 1.5.1.2
   1-Pyrroline-5-carboxylate + 2 H+ + NADPH => NADP+ + L-Proline  (cytosol)

20. succinate-semialdehyde dehydrogenase (NADP), EC 1.2.1.16, 1.2.1.79
   H2O + NADP+ + Succinic semialdehyde => 2 H+ + NADPH + Succinate  (cytosol)

Subsystem: Arginine and proline metabolism